The cell wall, the cell integrity pathway, and the HACS complex (adapted from )
Identification of Genes in Candida glabrata Conferring Altered Responses to Caspofungin, a Cell Wall Synthesis Inhibitor. Anne G. Rosenwald, et al. G3 (Bethesda). 2016 Sep;6(9):2893-2907. PMC5015946, F1

The cell wall, the cell integrity pathway, and the HACS complex (adapted from ). Fks1 and Fks2 (green transmembrane proteins) are responsible for β-glucan synthesis {illustrated by black [β-(1,3)-d-glucan] and gold [β-(1,6)-d-glucan] bars} and are the targets for caspofungin action. The glucans form the inner cell wall. Mannoproteins are attached to the glucan layer and form the outer cell wall. Note that, in reality, the cell wall is closely apposed to the plasma membrane, containing the stress sensors, the three Wsc proteins, Mid2, and Mtl1. The chitin synthases, Chs1, Chs2, and Chs3 (dark blue), synthesize the chitin polymer that is found primarily at the bud neck between mother and daughter cells, and at bud scars on mother cells. Proteins of the cell wall integrity pathway, initiated by activation of the monomeric G protein Rho1, are illustrated in the center of the cartoon, resulting in activation of the transcription factors, Rlm1, and Swi4/Swi6. The plasma membrane complex for high affinity Ca2+ uptake, Cch1, Mid1, and Ecm7 is also illustrated here (dark purple).

Text mining of the figure suggests these Homo sapiens genes: RIMS1, MID1, LYST, RHOD
